UDP-β-L-rhamnose biosynthesis

Organism: Arabidopsis thaliana
Source: AraCyc PMN 17

Identifier: PWY-3261
Pathway class: UDP-sugar Biosynthesis
Part of: UDP-sugars interconversion
References: PMID 15020741, 16766693, 22102281, 17190829

Summary:
Supporting evidence for this pathway in Arabidopsis thaliana col: This pathway is on the list of Accept-If-Predicted Pathways (AIPP) generated for the COMET project, which includes pathways that are present widely throughout the plant kingdom. The AIPP list contains pathways that are automatically accepted if they are predicted for any plant species database. However, AIPP pathways are not automatically imported into databases if they are not predicted by the Pathologic program. Summary from MetaCyc: General Background L-rhamnose is a component of the plant cell wall pectic polysaccharides rhamnogalacturonan type I and rhamnogalacturonan type II and is also present in diverse secondary metabolites including anthocyanins, flavonoids and triterpenoids. Rhamnosyl transferases have been shown to utilize UDP-β-L-rhamnose as the donor substrate [PMID 1939145, 15020741], although in mung bean (Vigna radiata), both dTDP-β-L-rhamnose and UDP-β-L-rhamnose were reported to act as sugar donors for the rhamnosylation of flavonoids [PMID 13864832] (see dTDP-L-rhamnose biosynthesis). In general UDP-D-glucose is used in plants rather than dTDP-D-glucose as a precursor in the de novo synthesis of L-rhamnose. L-Rhamnose residues have also been reported to be present in fungal glycoproteins, exopolysaccharides, and the cell wall, although their physiological role remains to be fully elucidated [PMID 22102281, 19496815, 12423948]. Genes encoding a UDP-glucose 4,6-dehydratase, and a bifunctional UDP-L-rhamnose synthase with 3,5-epimerase/-4-reductase activities have been identified in the fungal plant pathogens Magnaporthe oryzae (referred to in [PMID 22102281] as "Magnaporthe grisea (Magnaporthe oryzae)") and Botryotinia fuckeliana [PMID 22102281]. About This Pathway The Arabidopsis thaliana genome contains three similar genes that were named RHM1, MUM4 and RHM3. All three genes encode trifunctional proteins that catalyze the three reactions that are required to convert UDP-α-D-glucose to UDP-β-L-rhamnose: UDP-D-glucose 4,6-dehydratase; UDP-4-dehydro-6-deoxy-D-glucose 3,5-epimerase; and UDP-4-dehydro-L-rhamnose 4-reductase. Functional domain analysis showed that the N-terminal region of these proteins is responsible for the first activity, while the C-terminal region carries out the two following activities. Mutations in MUM4 resulted in mucilage defects in seeds, due to defficiency of rhamnogalactan. All three genes were expressed in protease-deficient Saccharomyces cerevisiae yeast cells, and assays performed with the cytoplasmic fraction of the recombinant yeast cells have shown that all three enzymes are trifunctional and catalyze all three functions [PMID 17190829].

Steps:
1. UDP-α-D-glucose => H2O + UDP-4-dehydro-6-deoxy-α-D-glucose (EC 4.2.1.76; UDP-GLUCOSE-46-DEHYDRATASE-RXN)
   enzyme: UDP-glucose 4,6-dehydratase, encoded by RHM3 (AT3G14790); evidence: PMID 17190829, 14671019. Note: The Arabidopsis thaliana genome contains three similar genes that were named RHM1, RHM2 and RHM3. All three genes encode trifunctional proteins that catalyze the three reactions that are required to convert UDP-α-D-glucose to UDP-β-L-rhamnose: UDP-D-glucose 4,6-dehydratase; UDP-4-dehydro-6-deoxy-D-glucose 3,5-epimerase; and UDP-4-dehydro-L-rhamnose 4-reductase. Functional domain analysis showed that the N-terminal region of these proteins is responsible for the first activity, while the C-terminal region carries out the two following activities. Mutations in RHM2 resulted in mucilage defects in seeds, due to defficiency of rhamnogalactan. All three genes were expressed in protease-deficient Saccharomyces cerevisiae yeast cells, and assays performed with the cytoplasmic fraction of the recombinant yeast cells have shown that all three enzymes are trifunctional and catalyze all three functions [PMID 17190829]. Arabidopsis plants deficient in RHM2 contain only 35 to 45% of the wild type-content of rhamnose in their seed mucilage [PMID 14671019].
   enzyme: UDP-glucose 4,6-dehydratase, encoded by MUM4 (AT1G53500); evidence: PMID 11554483, 14701918, 15134748, 14671019. Note: Arabidopsis plants deficient in MUM4 only contain 35 to 45% of the wild type-content of rhamnose in their seed mucilage [PMID 14671019]. This enzyme, the gene of which has very high sequence similarity to bacterial rhamnose synthesis genes, is postulated to have UDP-4-keto-6-deoxy-D-glucose 3,5-epimerase-4-reductase activity and can catalyze the conversion of UDP-D-glucose into UDP-L-rhamnose. This observation is corroborated by the heterologous expression of a MUM4 paralog, RHM1, in E.coli which resulted in an enzyme fraction which converts UDP-D-glucose into a product that comigrates with rhamnose [PMID 14671019]. The enzyme has not been purified at the time of this review and further analysis is required to confirm its catalytic activity. MUM4 has two paralogs in Arabidopsis: RHM1 and RHM3.
   enzyme: UDP-glucose 4,6-dehydratase, encoded by RHM1 (AT1G78570); inhibited by UDP-β-L-rhamnose, UDP-α-D-xylose; evidence: PMID 16766693, 11554483. Note: The dehydratase domain of the Arabidopsis thaliana RHM1 gene was expressed in E. coli and shown to catalyze the conversion of UDP-α-D-glucose into UDP-4-dehydro-6-deoxy-α-D-glucose [PMID 16766693]. Although attempts were made at expressing the full length protein into E. coli, those failed. The RHM1 protein, along with its paralogs MUM4 and RHM3, have been postulated to be trifunctional protein catalyzing the reaction UDP-α-D-glucose + NADPH + H+ => UDP-β-L-rhamnose + NADP+ + H2O [PMID 11554483]; this remains speculative and has never been proven in vitro or in vivo. It is however said in the literature that RHM1 was shown to convert UDP-L-rhamnose (Link, B. and Reiter, W.-D., unpublished results in [PMID 16766693]). Mutant studies of RHM1 and its paralog however demonstrate that rhamnose biosynthesis is affected in those mutants [PMID 14671019, 16766693]. RHM1 belongs to a subclass of the NAD(P)-dependent short-chain dehydrogenase/reductase family of enzymes.
2. UDP-4-dehydro-6-deoxy-α-D-glucose <=> UDP-4-dehydro-β-L-rhamnose (EC 5.1.3; RXN-18332)
   enzyme: UDP-4-dehydro-6-deoxy-α-D-glucose 3,5-epimerase, encoded by RHM3 (AT3G14790); evidence: PMID 17190829, 14671019. Note: The Arabidopsis thaliana genome contains three similar genes that were named RHM1, RHM2 and RHM3. All three genes encode trifunctional proteins that catalyze the three reactions that are required to convert UDP-α-D-glucose to UDP-β-L-rhamnose: UDP-D-glucose 4,6-dehydratase; UDP-4-dehydro-6-deoxy-D-glucose 3,5-epimerase; and UDP-4-dehydro-L-rhamnose 4-reductase. Functional domain analysis showed that the N-terminal region of these proteins is responsible for the first activity, while the C-terminal region carries out the two following activities. Mutations in RHM2 resulted in mucilage defects in seeds, due to defficiency of rhamnogalactan. All three genes were expressed in protease-deficient Saccharomyces cerevisiae yeast cells, and assays performed with the cytoplasmic fraction of the recombinant yeast cells have shown that all three enzymes are trifunctional and catalyze all three functions [PMID 17190829]. Arabidopsis plants deficient in RHM2 contain only 35 to 45% of the wild type-content of rhamnose in their seed mucilage [PMID 14671019].
   enzyme: UDP-4-dehydro-6-deoxy-α-D-glucose 3,5-epimerase, encoded by MUM4 (AT1G53500); evidence: PMID 11554483, 14701918, 15134748, 14671019. Note: Arabidopsis plants deficient in MUM4 only contain 35 to 45% of the wild type-content of rhamnose in their seed mucilage [PMID 14671019]. This enzyme, the gene of which has very high sequence similarity to bacterial rhamnose synthesis genes, is postulated to have UDP-4-keto-6-deoxy-D-glucose 3,5-epimerase-4-reductase activity and can catalyze the conversion of UDP-D-glucose into UDP-L-rhamnose. This observation is corroborated by the heterologous expression of a MUM4 paralog, RHM1, in E.coli which resulted in an enzyme fraction which converts UDP-D-glucose into a product that comigrates with rhamnose [PMID 14671019]. The enzyme has not been purified at the time of this review and further analysis is required to confirm its catalytic activity. MUM4 has two paralogs in Arabidopsis: RHM1 and RHM3.
   enzyme: UDP-4-dehydro-6-deoxy-α-D-glucose 3,5-epimerase, encoded by RHM1 (AT1G78570); evidence: PMID 16766693, 11554483. Note: The dehydratase domain of the Arabidopsis thaliana RHM1 gene was expressed in E. coli and shown to catalyze the conversion of UDP-α-D-glucose into UDP-4-dehydro-6-deoxy-α-D-glucose [PMID 16766693]. Although attempts were made at expressing the full length protein into E. coli, those failed. The RHM1 protein, along with its paralogs MUM4 and RHM3, have been postulated to be trifunctional protein catalyzing the reaction UDP-α-D-glucose + NADPH + H+ => UDP-β-L-rhamnose + NADP+ + H2O [PMID 11554483]; this remains speculative and has never been proven in vitro or in vivo. It is however said in the literature that RHM1 was shown to convert UDP-L-rhamnose (Link, B. and Reiter, W.-D., unpublished results in [PMID 16766693]). Mutant studies of RHM1 and its paralog however demonstrate that rhamnose biosynthesis is affected in those mutants [PMID 14671019, 16766693]. RHM1 belongs to a subclass of the NAD(P)-dependent short-chain dehydrogenase/reductase family of enzymes.
3. UDP-4-dehydro-β-L-rhamnose + NADPH + H+ => UDP-β-L-rhamnose + NADP+ (EC 1.1.1; RXN-10740)
   enzyme: UDP4-dehydro-β-L-rhamnose 4-reductase, encoded by RHM3 (AT3G14790); evidence: PMID 17190829, 14671019. Note: The Arabidopsis thaliana genome contains three similar genes that were named RHM1, RHM2 and RHM3. All three genes encode trifunctional proteins that catalyze the three reactions that are required to convert UDP-α-D-glucose to UDP-β-L-rhamnose: UDP-D-glucose 4,6-dehydratase; UDP-4-dehydro-6-deoxy-D-glucose 3,5-epimerase; and UDP-4-dehydro-L-rhamnose 4-reductase. Functional domain analysis showed that the N-terminal region of these proteins is responsible for the first activity, while the C-terminal region carries out the two following activities. Mutations in RHM2 resulted in mucilage defects in seeds, due to defficiency of rhamnogalactan. All three genes were expressed in protease-deficient Saccharomyces cerevisiae yeast cells, and assays performed with the cytoplasmic fraction of the recombinant yeast cells have shown that all three enzymes are trifunctional and catalyze all three functions [PMID 17190829]. Arabidopsis plants deficient in RHM2 contain only 35 to 45% of the wild type-content of rhamnose in their seed mucilage [PMID 14671019].
   enzyme: UDP4-dehydro-β-L-rhamnose 4-reductase, encoded by MUM4 (AT1G53500); evidence: PMID 11554483, 14701918, 15134748, 14671019. Note: Arabidopsis plants deficient in MUM4 only contain 35 to 45% of the wild type-content of rhamnose in their seed mucilage [PMID 14671019]. This enzyme, the gene of which has very high sequence similarity to bacterial rhamnose synthesis genes, is postulated to have UDP-4-keto-6-deoxy-D-glucose 3,5-epimerase-4-reductase activity and can catalyze the conversion of UDP-D-glucose into UDP-L-rhamnose. This observation is corroborated by the heterologous expression of a MUM4 paralog, RHM1, in E.coli which resulted in an enzyme fraction which converts UDP-D-glucose into a product that comigrates with rhamnose [PMID 14671019]. The enzyme has not been purified at the time of this review and further analysis is required to confirm its catalytic activity. MUM4 has two paralogs in Arabidopsis: RHM1 and RHM3.
   enzyme: UDP4-dehydro-β-L-rhamnose 4-reductase, encoded by RHM1 (AT1G78570); evidence: PMID 16766693, 11554483. Note: The dehydratase domain of the Arabidopsis thaliana RHM1 gene was expressed in E. coli and shown to catalyze the conversion of UDP-α-D-glucose into UDP-4-dehydro-6-deoxy-α-D-glucose [PMID 16766693]. Although attempts were made at expressing the full length protein into E. coli, those failed. The RHM1 protein, along with its paralogs MUM4 and RHM3, have been postulated to be trifunctional protein catalyzing the reaction UDP-α-D-glucose + NADPH + H+ => UDP-β-L-rhamnose + NADP+ + H2O [PMID 11554483]; this remains speculative and has never been proven in vitro or in vivo. It is however said in the literature that RHM1 was shown to convert UDP-L-rhamnose (Link, B. and Reiter, W.-D., unpublished results in [PMID 16766693]). Mutant studies of RHM1 and its paralog however demonstrate that rhamnose biosynthesis is affected in those mutants [PMID 14671019, 16766693]. RHM1 belongs to a subclass of the NAD(P)-dependent short-chain dehydrogenase/reductase family of enzymes.

Genes (4): RHM3, MUM4, RHM1, NRS/ER
